Relations of Homo sapiens MITF in Comparative Toxicogenomics Database, through Pathway Commons
Pathway Commons computed the links between genes from records about chemicals. Many just mean that two genes share a chemical or a treatment in the cited papers.

MITF has its expression controlled by ALDH1A1 [PMID 23489423]; EDN1; EGF [PMID 24758408]; NOG [PMID 27188386]; PPARA [PMID 19710929].
MITF has its state changed by AQP7 [PMID 11972053, 32406909]; AQP9 [PMID 11972053, 19341753, 32406909]; AS3MT [PMID 28537708, 32406909]; CTSL [PMID 23968587, 32406909]; GSTO1 [PMID 16930657, 32406909]; PNP [PMID 12928150, 19248796, 32406909]; SLCO1B1 [PMID 16479312, 32406909].
MITF is affected by (+)-artemisinic acid [PMID 23063590]; (-)-epigallocatechin 3-gallate [PMID 22079256]; 17beta-estradiol [PMID 19484750, 19619570, 24758408]; 2,3,7,8-tetrachlorodibenzodioxine [PMID 19619570, 32109520, 33956508]; 2-(2-amino-3-methoxyphenyl)chromen-4-one [PMID 28601556, 30849679]; 4-hydroxynon-2-enal [PMID 23489423]; 5-aza-2'-deoxycytidine [PMID 17785578]; 9-cis-retinal [PMID 23489423]; 9-cis-retinoic acid [PMID 23489423]; CGP 52608 [PMID 28238834]; Copper [PMID 30911355]; FR900359 [PMID 37730182]; N(alpha)-methyl-L-tryptophan [PMID 31054353]; N-benzyloxycarbonyl-L-leucyl-L-leucyl-L-leucinal [PMID 31806706]; Resveratrol [PMID 25888808]; SB 203580 [PMID 28601556]; acrolein [PMID 32699268]; aflatoxin B1 [PMID 27153756]; afzelin [PMID 27287415]; all-trans-retinoic acid [PMID 11851873, 17038669, 21934132]; alpha-pinene [PMID 32699268]; amiodarone [PMID 19774075]; aristolochic acid A [PMID 33212167]; arsenite(3-) [PMID 32406909]; benzene [PMID 19162166].
MITF is affected by benzo[a]pyrene [PMID 20064835, 27901495]; benzo[a]pyrene diol epoxide I [PMID 19150397]; benzo[e]pyrene [PMID 30157460]; bis(2-ethylhexyl) phthalate [PMID 31163220]; bisphenol A [PMID 31601247]; cadmium dichloride [PMID 12160620, 33453195]; calcitriol [PMID 16002434]; cannabidiol [PMID 28601556]; carbamazepine [PMID 25979313]; carbaryl [PMID 27829164]; celecoxib [PMID 33160981]; chelator [PMID 30911355]; chlorpromazine [PMID 25449126]; ciprofloxacin [PMID 32437906]; cisplatin [PMID 27392435]; colforsin daropate hydrochloride [PMID 17460731, 28601556]; coumarin [PMID 35688186]; crocidolite asbestos [PMID 18687144]; cyanamide [PMID 23489423]; cycloheximide [PMID 30849679]; cyclosporin A [PMID 20106945, 27989131, 33631201]; cylindrospermopsin [PMID 24921660]; dorsomorphin [PMID 27188386]; emodin [PMID 26972667]; entinostat [PMID 26272509].
MITF is affected by formaldehyde [PMID 27664576]; fulvestrant [PMID 31601247]; ivermectin [PMID 32959892]; lithium chloride [PMID 23527032]; melphalan [PMID 22363485]; mercury dibromide [PMID 26272509, 27188386]; methapyrilene [PMID 30157460]; naphthoquinone [PMID 23811387]; nickel atom [PMID 25583101]; nickel sulfate [PMID 16780908]; oxidopamine [PMID 33160981]; ozone [PMID 32699268]; paracetamol [PMID 29067470]; paraquat [PMID 33160981]; phenylmercury acetate [PMID 26272509, 27188386]; pirinixic acid [PMID 19710929]; potassium chromate [PMID 22079256]; progesterone [PMID 20864642]; quercetin [PMID 15309432]; rotenone [PMID 33512557]; sodium arsenite [PMID 28470405, 28589171, 34032870]; tert-butyl hydroperoxide [PMID 15336504]; torcetrapib [PMID 23228038]; trichostatin A [PMID 24935251, 26272509, 27188386, 28542535]; triclosan [PMID 30510588].
MITF is affected by urethane [PMID 28818685]; valproic acid [PMID 19101580, 23179753, 24383497, 24935251, 26272509, 27188386 and 1 more]; vemurafenib [PMID 26640592]; volatile organic compound [PMID 32699268]; vorinostat [PMID 27188386].
MITF is in a complex with G3BP1; RORA.